Curated chemical-gene interactions, Comparative Toxicogenomics Database (part 2 of 5)
Organism: Mus musculus

- the compound inhibits the reaction [[sodium chromate(VI) results in increased abundance of chromium hexavalent ion] which results in decreased expression of CDK2 protein] (PMID 35643323)
- NR4A2 protein affects the reaction [the compound affects the reaction [Manganese affects the expression of CDK2 protein]] (PMID 38563506)
- the compound inhibits the reaction [bisphenol A results in decreased expression of CDK4 mRNA] (PMID 36633214)
- the compound inhibits the reaction [bisphenol A results in increased expression of CDK6 mRNA] (PMID 36633214)
- the compound inhibits the reaction [bisphenol A results in increased expression of CDK6 protein] (PMID 36633214)
- the compound affects the reaction [Manganese affects the expression of CDKN1B protein] (PMID 38563506)
- NR4A2 protein affects the reaction [the compound affects the reaction [Manganese affects the expression of CDKN1B protein]] (PMID 38563506)
- the compound affects the reaction [Manganese affects the expression of CDKN1C protein] (PMID 38563506)
- NR4A2 protein affects the reaction [the compound affects the reaction [Manganese affects the expression of CDKN1C protein]] (PMID 38563506)
- the compound inhibits the reaction [Diethylhexyl Phthalate results in decreased expression of CEBPB protein] (PMID 38008054)
- the compound inhibits the reaction [bisphenol A results in increased expression of CHEK1 mRNA] (PMID 36633214)
- the compound inhibits the reaction [bisphenol A results in increased expression of CHEK1 protein] (PMID 36633214)
- the compound inhibits the reaction [bisphenol A results in increased expression of CHEK2 mRNA] (PMID 36633214)
- the compound inhibits the reaction [bisphenol A results in increased expression of CHEK2 protein] (PMID 36633214)
- [Lipopolysaccharides co-treated with the compound] results in decreased expression of CISH mRNA (PMID 21461237)
- the compound inhibits the reaction [Lipopolysaccharides results in increased expression of CISH mRNA] (PMID 21461237)
- the compound inhibits the reaction [Lipopolysaccharides results in decreased expression of CLEC4A3 mRNA] (PMID 21461237)
- the compound inhibits the reaction [Lipopolysaccharides results in increased expression of CLEC4N mRNA] (PMID 21461237)
- [Lipopolysaccharides co-treated with the compound] results in increased expression of COLEC12 mRNA (PMID 21461237)
- the compound inhibits the reaction [bisphenol A results in decreased expression of COX1 protein] (PMID 36549428)
- the compound inhibits the reaction [Dibutyl Phthalate results in decreased expression of COX4I1 protein] (PMID 30910607)
- the compound inhibits the reaction [[Maneb co-treated with Paraquat] results in decreased expression of COX6B1 mRNA] (PMID 23963992)
- the compound inhibits the reaction [[Maneb co-treated with Paraquat] results in decreased expression of CREB1 mRNA] (PMID 23963992)
- [Lipopolysaccharides co-treated with the compound] results in decreased expression of CXCL10 mRNA (PMID 21461237)
- the compound inhibits the reaction [Lipopolysaccharides results in increased expression of CXCL10 mRNA] (PMID 21461237)
- the compound inhibits the reaction [bisphenol A results in increased expression of CYBA mRNA] (PMID 36633214)
- the compound affects the reaction [[SELENOM protein affects the susceptibility to Nickel] which affects the expression of CYBB mRNA] (PMID 36504304)
- the compound inhibits the reaction [bisphenol A results in increased expression of CYBB mRNA] (PMID 36633214)
- [SELENOM protein affects the susceptibility to the compound] which affects the expression of CYBB mRNA (PMID 36504304)
- the compound inhibits the reaction [nickel chloride results in increased expression of CYCS mRNA] (PMID 36421005)
- the compound inhibits the reaction [nickel chloride results in increased expression of CYCS protein] (PMID 36421005)
- TXNRD3 gene mutant form inhibits the reaction [the compound inhibits the reaction [nickel chloride results in increased expression of CYCS mRNA]] (PMID 36421005)
- TXNRD3 gene mutant form inhibits the reaction [the compound inhibits the reaction [nickel chloride results in increased expression of CYCS protein]] (PMID 36421005)
- the compound inhibits the reaction [bisphenol A results in decreased expression of CYP11A1 protein] (PMID 38440074)
- the compound inhibits the reaction [bisphenol A results in decreased expression of CYP17A1 protein] (PMID 38440074, 38538260)
- CYP1A2 protein results in increased metabolism of the compound (PMID 25623066)
- the compound inhibits the reaction [Ethanol results in increased expression of CYP27A1 mRNA] (PMID 28095641)
- the compound inhibits the reaction [[Paraquat co-treated with Maneb] results in increased activity of CYP2E1 protein] (PMID 20964710)
- the compound inhibits the reaction [[Paraquat co-treated with Maneb] results in increased expression of CYP2E1 mRNA] (PMID 20964710)
- the compound inhibits the reaction [Lipopolysaccharides inhibits the reaction [Dexamethasone results in increased expression of CYP3A11 mRNA]] (PMID 15617534)
- the compound inhibits the reaction [Lipopolysaccharides results in decreased expression of CYP3A11 mRNA] (PMID 15617534)
- the compound inhibits the reaction [Ethanol results in increased expression of CYP7A1 mRNA] (PMID 28095641)
- the compound inhibits the reaction [Ethanol results in increased expression of CYP7A1 protein] (PMID 28095641)
- MIR497 mRNA affects the reaction [the compound results in decreased expression of CYP7A1 mRNA] (PMID 28095641)
- the compound inhibits the reaction [Ethanol results in increased expression of CYP8B1 mRNA] (PMID 28095641)
- the compound inhibits the reaction [[Maneb co-treated with Paraquat] results in increased expression of DAP3 mRNA] (PMID 23963992)
- the compound inhibits the reaction [Atrazine results in increased expression of DDIT3 protein] (PMID 25259610)
- the compound inhibits the reaction [Glyphosate affects the expression of DIO2 mRNA] (PMID 33159990)
- the compound inhibits the reaction [bisphenol A results in increased expression of DNM1L protein] (PMID 36549428)
- the compound inhibits the reaction [[Maneb co-treated with Paraquat] results in decreased expression of DNM2 mRNA] (PMID 23963992)
- the compound inhibits the reaction [manganese chloride results in decreased expression of DRD1 protein] (PMID 24969583)
- the compound promotes the reaction [manganese chloride results in decreased expression of DRD2 protein] (PMID 24969583)
- the compound affects the reaction [Manganese affects the expression of E2F1 protein] (PMID 38563506)
- the compound inhibits the reaction [Atrazine results in increased expression of E2F1 protein] (PMID 25259610)
- the compound inhibits the reaction [[Maneb co-treated with Paraquat] results in increased expression of E2F1 mRNA] (PMID 23963992)
- NR4A2 protein affects the reaction [the compound affects the reaction [Manganese affects the expression of E2F1 protein]] (PMID 38563506)
- the compound inhibits the reaction [Cisplatin results in decreased expression of ECHS1 mRNA] (PMID 35367536)
- the compound inhibits the reaction [[Maneb co-treated with Paraquat] results in decreased expression of EEF1G mRNA] (PMID 23963992)
- the compound inhibits the reaction [[Particulate Matter co-treated with Dietary Fats] results in decreased expression of EHMT2 protein] (PMID 37994397)
- the compound inhibits the reaction [bisphenol A results in increased phosphorylation of EIF2A protein] (PMID 38538260)
- the compound inhibits the reaction [bisphenol A results in increased phosphorylation of EIF2AK3 protein] (PMID 38538260)
- the compound inhibits the reaction [[Maneb co-treated with Paraquat] results in decreased expression of EIF4G2 mRNA] (PMID 23963992)
- the compound inhibits the reaction [[Maneb co-treated with Paraquat] results in decreased expression of ELK1 mRNA] (PMID 23963992)
- the compound inhibits the reaction [manganese chloride results in decreased expression of ENO2 protein] (PMID 24969583)
- the compound inhibits the reaction [bisphenol A results in increased phosphorylation of ERN1 protein] (PMID 38538260)
- the compound inhibits the reaction [Atrazine results in increased expression of FAS protein] (PMID 25259610)
- the compound inhibits the reaction [[Maneb co-treated with Paraquat] results in increased expression of FAS mRNA] (PMID 23963992)
- the compound inhibits the reaction [Atrazine results in increased expression of FASL protein] (PMID 25259610)
- the compound inhibits the reaction [Lipopolysaccharides results in increased expression of FASN mRNA] (PMID 21689150)
- the compound inhibits the reaction [Lipopolysaccharides results in increased expression of FCGR2B mRNA] (PMID 21461237)
- the compound promotes the reaction [bisphenol A results in increased expression of FEN1 mRNA] (PMID 36633214)
- the compound inhibits the reaction [sodium arsenite results in decreased expression of G6PD protein] (PMID 29763682)
- 4-phenyl-2-propionamidotetraline inhibits the reaction [the compound inhibits the reaction [KL mutant form results in decreased expression of GCLC mRNA]] (PMID 25550330)
- the compound inhibits the reaction [KL mutant form results in decreased expression of GCLC mRNA] (PMID 25550330)
- SL 327 inhibits the reaction [the compound inhibits the reaction [KL mutant form results in decreased expression of GCLC mRNA]] (PMID 25550330)
- 4-phenyl-2-propionamidotetraline inhibits the reaction [the compound inhibits the reaction [KL mutant form results in decreased expression of GCLM mRNA]] (PMID 25550330)
- the compound inhibits the reaction [KL mutant form results in decreased expression of GCLM mRNA] (PMID 25550330)
- SL 327 inhibits the reaction [the compound inhibits the reaction [KL mutant form results in decreased expression of GCLM mRNA]] (PMID 25550330)
- the compound inhibits the reaction [manganese chloride results in increased expression of GFAP protein] (PMID 25288107)
- the compound inhibits the reaction [sodium arsenite results in increased activity of GOT1 protein] (PMID 39096306)
- the compound inhibits the reaction [sodium arsenite results in increased activity of GPT protein] (PMID 39096306)
- the compound affects the reaction [manganese chloride results in decreased expression of GPX1 protein] (PMID 25288107)
- the compound inhibits the reaction [Glyphosate results in increased expression of GPX3 mRNA] (PMID 33159990)
- the compound inhibits the reaction [mono-(2-ethylhexyl)phthalate results in increased expression of GPX4 mRNA] (PMID 37975621)
- the compound inhibits the reaction [mono-(2-ethylhexyl)phthalate results in increased expression of GPX4 protein] (PMID 37975621)
- the compound inhibits the reaction [[Maneb co-treated with Paraquat] results in decreased expression of GRB2 mRNA] (PMID 23963992)
- the compound inhibits the reaction [Cadmium results in increased cleavage of GSDMD protein] (PMID 38944328)
- the compound inhibits the reaction [Wortmannin results in decreased expression of GSK3B protein modified form] (PMID 15842767)
- [aluminum lactate co-treated with the compound] results in increased expression of GSR mRNA (PMID 19405147, 19680607)
- aluminum lactate promotes the reaction [the compound results in decreased expression of GSR protein] (PMID 19405147)
- luzindole inhibits the reaction [the compound results in increased activity of GSR protein] (PMID 23554006)
- the compound affects the reaction [manganese chloride results in decreased expression of GSR protein] (PMID 25288107)
- the compound inhibits the reaction [bisphenol A results in decreased activity of GSR protein] (PMID 21840368)
- the compound inhibits the reaction [manganese chloride results in decreased expression of GSR protein] (PMID 24969583)
- the compound inhibits the reaction [sodium arsenite results in decreased activity of GSR protein] (PMID 29763682)
- the compound promotes the reaction [aluminum lactate results in decreased expression of GSR protein] (PMID 19405147)
- the compound inhibits the reaction [[Paraquat co-treated with Maneb] results in increased expression of GSTA4 mRNA] (PMID 20964710)
- the compound inhibits the reaction [[Maneb co-treated with Paraquat] results in decreased expression of GSTP1 mRNA] (PMID 23963992)
- the compound inhibits the reaction [Cadmium results in increased expression of H2AX protein] (PMID 38944328)
- the compound inhibits the reaction [[Particulate Matter co-treated with Dietary Fats] results in increased phosphorylation of H2AX protein] (PMID 37994397)
- the compound inhibits the reaction [[sodium chromate(VI) results in increased abundance of chromium hexavalent ion] which results in increased expression of H2AX protein] (PMID 35643323)
- the compound inhibits the reaction [sodium arsenite results in increased expression of HAVCR1 protein] (PMID 29763682)
- the compound inhibits the reaction [Cadmium Chloride results in increased expression of HMGB1 mRNA] (PMID 35844137)
- Acetylcysteine inhibits the reaction [the compound inhibits the reaction [3,4,5,3',4'-pentachlorobiphenyl results in decreased expression of HMOX1 mRNA]] (PMID 37598416)
- Acetylcysteine inhibits the reaction [the compound inhibits the reaction [3,4,5,3',4'-pentachlorobiphenyl results in decreased expression of HMOX1 protein]] (PMID 37598416)
- [the compound co-treated with diisodecyl phthalate co-treated with Fluorescein-5-isothiocyanate] results in increased expression of HMOX1 protein (PMID 27871981)
- the compound inhibits the reaction [3,4,5,3',4'-pentachlorobiphenyl results in decreased expression of HMOX1 mRNA] (PMID 37598416)
- the compound inhibits the reaction [3,4,5,3',4'-pentachlorobiphenyl results in decreased expression of HMOX1 protein] (PMID 37598416)
- the compound inhibits the reaction [bisphenol A results in decreased expression of HMOX1 protein] (PMID 36549428)
- the compound inhibits the reaction [manganese chloride results in increased expression of HMOX1 protein] (PMID 25288107)
- the compound inhibits the reaction [mono-(2-ethylhexyl)phthalate results in increased expression of HMOX1 mRNA] (PMID 37975621)
- the compound inhibits the reaction [mono-(2-ethylhexyl)phthalate results in increased expression of HMOX1 protein] (PMID 37975621)
- the compound inhibits the reaction [Ozone promotes the reaction [Ovalbumin results in decreased expression of HMOX1 mRNA]] (PMID 34146326)
- the compound inhibits the reaction [[Particulate Matter co-treated with Dietary Fats] results in decreased expression of HMOX1 protein] (PMID 37994397)
- the compound inhibits the reaction [bisphenol A results in decreased expression of HSD17B3 protein] (PMID 38538260)
- the compound inhibits the reaction [bisphenol A results in decreased expression of HSD3B4 protein] (PMID 38538260)
- the compound inhibits the reaction [[Maneb co-treated with Paraquat] results in decreased expression of HSF1 mRNA] (PMID 23963992)
- the compound inhibits the reaction [[Maneb co-treated with Paraquat] results in decreased expression of HSP90AA1 mRNA] (PMID 23963992)
- the compound inhibits the reaction [bisphenol A results in increased expression of HSP90B1 protein] (PMID 38538260)
- the compound inhibits the reaction [bisphenol A results in increased expression of HSPA5 protein] (PMID 38538260)
- Gonadal Steroid Hormones affects the reaction [the compound affects the expression of IFNG protein] (PMID 16373423)
- the compound inhibits the reaction [[Maneb co-treated with Paraquat] results in increased expression of IFNG mRNA] (PMID 23963992)
- the compound inhibits the reaction [[Maneb co-treated with Paraquat] results in decreased expression of IGF1 mRNA] (PMID 23963992)
- Gonadal Steroid Hormones affects the reaction [the compound affects the expression of IL10 protein] (PMID 16373423)
- IL17A protein affects the reaction [[the compound co-treated with Fluorides] results in increased expression of IL10 mRNA] (PMID 37269891)
- [the compound co-treated with Fluorides] results in increased expression of IL10 mRNA (PMID 37269891)
- the compound inhibits the reaction [3,4,5,3',4'-pentachlorobiphenyl results in decreased expression of IL10 mRNA] (PMID 37598416)
- the compound inhibits the reaction [3,4,5,3',4'-pentachlorobiphenyl results in decreased expression of IL10 protein] (PMID 37598416)
- the compound inhibits the reaction [Dextran Sulfate results in decreased expression of IL11 protein] (PMID 36265525)
- the compound inhibits the reaction [Dibutyl Phthalate promotes the reaction [OVAL results in increased expression of IL13 protein]] (PMID 32446102)
- the compound inhibits the reaction [Ozone promotes the reaction [Ovalbumin results in increased expression of IL13 protein]] (PMID 34146326)
- the compound inhibits the reaction [Dibutyl Phthalate promotes the reaction [OVAL results in increased expression of IL17A protein]] (PMID 32446102)
- the compound inhibits the reaction [Ozone promotes the reaction [Ovalbumin results in increased expression of IL17A protein]] (PMID 34146326)
- the compound affects the reaction [[SELENOM protein affects the susceptibility to Nickel] which affects the expression of IL18 mRNA] (PMID 36504304)
- the compound inhibits the reaction [Nickel results in increased expression of IL18 mRNA] (PMID 36504304)
- the compound inhibits the reaction [Dextran Sulfate results in increased expression of IL1A protein] (PMID 36265525)
- the compound inhibits the reaction [Lipopolysaccharides results in increased expression of IL1A mRNA] (PMID 21461237)
- Gonadal Steroid Hormones affects the reaction [the compound affects the expression of IL1B protein] (PMID 16373423)
- the compound affects the reaction [Nickel affects the reaction [SELENOM protein affects the expression of IL1B protein]] (PMID 36504304)
- the compound affects the reaction [SELENOM protein affects the expression of IL1B protein] (PMID 36504304)
- the compound affects the reaction [[SELENOM protein affects the susceptibility to Nickel] which affects the expression of IL1B mRNA] (PMID 36504304)
- the compound inhibits the reaction [3,4,5,3',4'-pentachlorobiphenyl results in increased expression of IL1B mRNA] (PMID 37598416)
- the compound inhibits the reaction [3,4,5,3',4'-pentachlorobiphenyl results in increased expression of IL1B protein] (PMID 37598416)
- the compound inhibits the reaction [Cadmium Chloride results in increased expression of IL1B mRNA] (PMID 35844137)
- the compound inhibits the reaction [Cadmium results in increased expression of and results in increased secretion of IL1B protein] (PMID 38944328)
- the compound inhibits the reaction [Cadmium results in increased expression of IL1B protein] (PMID 38944328)
- the compound inhibits the reaction [Dextran Sulfate results in increased expression of IL1B mRNA] (PMID 36265525)
- the compound inhibits the reaction [Dextran Sulfate results in increased expression of IL1B protein] (PMID 36265525)
- the compound inhibits the reaction [Lipopolysaccharides results in increased expression of IL1B mRNA] (PMID 21461237)
- the compound inhibits the reaction [[Maneb co-treated with Paraquat] results in increased expression of IL1B mRNA] (PMID 23963992)
- the compound inhibits the reaction [nickel chloride results in increased expression of IL1B mRNA] (PMID 36421005)
- the compound inhibits the reaction [nickel chloride results in increased expression of IL1B protein] (PMID 36421005)
- the compound inhibits the reaction [Nickel results in increased expression of IL1B mRNA] (PMID 36504304)
- the compound inhibits the reaction [Paraquat results in increased secretion of IL1B protein] (PMID 37028639)
- the compound inhibits the reaction [sodium arsenite results in increased expression of IL1B protein] (PMID 29763682, 39096306)
- Nickel affects the reaction [the compound affects the reaction [SELENOM protein affects the expression of IL1B protein]] (PMID 36504304)
- Nickel inhibits the reaction [the compound results in decreased expression of IL1B mRNA] (PMID 36504304)
- Nickel inhibits the reaction [the compound results in decreased expression of IL1B protein] (PMID 36504304)
- TXNRD3 gene mutant form inhibits the reaction [the compound inhibits the reaction [nickel chloride results in increased expression of IL1B mRNA]] (PMID 36421005)
- Gonadal Steroid Hormones affects the reaction [the compound affects the expression of IL2 protein] (PMID 16373423)
- the compound inhibits the reaction [nickel chloride results in increased expression of IL2 mRNA] (PMID 36421005)
- the compound inhibits the reaction [nickel chloride results in increased expression of IL2 protein] (PMID 36421005)
- the compound inhibits the reaction [sodium arsenite results in decreased expression of IL2 protein] (PMID 39096306)
- TXNRD3 gene mutant form inhibits the reaction [the compound inhibits the reaction [nickel chloride results in increased expression of IL2 mRNA]] (PMID 36421005)
- the compound inhibits the reaction [Dextran Sulfate results in increased expression of IL23A protein] (PMID 36265525)
- the compound inhibits the reaction [Dibutyl Phthalate promotes the reaction [OVAL results in increased expression of IL4 protein]] (PMID 32446102)
- the compound inhibits the reaction [diisodecyl phthalate promotes the reaction [Fluorescein-5-isothiocyanate results in increased expression of IL4 protein]] (PMID 27871981)
- the compound inhibits the reaction [Ozone promotes the reaction [Ovalbumin results in increased expression of IL4 protein]] (PMID 34146326)
- the compound inhibits the reaction [Dibutyl Phthalate promotes the reaction [OVAL results in increased expression of IL5 protein]] (PMID 32446102)
- the compound inhibits the reaction [Ozone promotes the reaction [Ovalbumin results in increased expression of IL5 protein]] (PMID 34146326)
- Gonadal Steroid Hormones affects the reaction [the compound affects the expression of IL6 protein] (PMID 16373423)
- the compound inhibits the reaction [3,4,5,3',4'-pentachlorobiphenyl results in increased expression of IL6 mRNA] (PMID 37598416)
- the compound inhibits the reaction [3,4,5,3',4'-pentachlorobiphenyl results in increased expression of IL6 protein] (PMID 37598416)
- the compound inhibits the reaction [Cadmium Chloride results in increased expression of IL6 mRNA] (PMID 35844137)
- the compound inhibits the reaction [Cadmium results in increased expression of IL6 protein] (PMID 38944328)
- the compound inhibits the reaction [Cadmium results in increased secretion of IL6 protein] (PMID 38944328)
- the compound inhibits the reaction [Dextran Sulfate results in increased expression of IL6 protein] (PMID 36265525)
- the compound inhibits the reaction [Lipopolysaccharides results in increased expression of IL6 mRNA] (PMID 21158907)
- the compound inhibits the reaction [Lipopolysaccharides results in increased expression of IL6 protein] (PMID 21158907)
- the compound inhibits the reaction [nickel chloride results in increased expression of IL6 mRNA] (PMID 36421005)
- the compound inhibits the reaction [sodium arsenite results in increased expression of IL6 protein] (PMID 29763682)
- TXNRD3 gene mutant form inhibits the reaction [the compound inhibits the reaction [nickel chloride results in increased expression of IL6 mRNA]] (PMID 36421005)
- the compound inhibits the reaction [nickel chloride results in increased expression of IL7 mRNA] (PMID 36421005)
- TXNRD3 gene mutant form inhibits the reaction [the compound inhibits the reaction [nickel chloride results in increased expression of IL7 mRNA]] (PMID 36421005)
- the compound inhibits the reaction [sodium arsenite results in decreased expression of IRS1 protein] (PMID 29763682)
- the compound inhibits the reaction [[Maneb co-treated with Paraquat] results in decreased expression of IRS2 mRNA] (PMID 23963992)
- the compound inhibits the reaction [[Maneb co-treated with Paraquat] results in decreased expression of ITPR1 mRNA] (PMID 23963992)
- the compound inhibits the reaction [bisphenol A affects the expression of and affects the localization of IZUMO1R protein] (PMID 28178360)
- the compound inhibits the reaction [Ethinyl Estradiol affects the localization of IZUMO1R protein] (PMID 31931096)
- the compound affects the reaction [manganese chloride affects the expression of KEAP1 protein] (PMID 25288107)
- the compound inhibits the reaction [sodium arsenite results in increased expression of KEAP1 protein] (PMID 39096306)
- 4-phenyl-2-propionamidotetraline inhibits the reaction [the compound inhibits the reaction [KL mutant form affects the localization of and results in decreased activity of NFE2L2 protein]] (PMID 25550330)
- 4-phenyl-2-propionamidotetraline inhibits the reaction [the compound inhibits the reaction [KL mutant form results in decreased phosphorylation of MAPK1 protein]] (PMID 25550330)
- 4-phenyl-2-propionamidotetraline inhibits the reaction [the compound inhibits the reaction [KL mutant form results in decreased phosphorylation of MAPK3 protein]] (PMID 25550330)
- the compound inhibits the reaction [KL mutant form affects the localization of and results in decreased activity of NFE2L2 protein] (PMID 25550330)
- the compound inhibits the reaction [KL mutant form results in decreased phosphorylation of MAPK1 protein] (PMID 25550330)
- the compound inhibits the reaction [KL mutant form results in decreased phosphorylation of MAPK3 protein] (PMID 25550330)
- SL 327 inhibits the reaction [the compound inhibits the reaction [KL mutant form affects the localization of and results in decreased activity of NFE2L2 protein]] (PMID 25550330)
- SL 327 inhibits the reaction [the compound inhibits the reaction [KL mutant form results in decreased phosphorylation of MAPK1 protein]] (PMID 25550330)
- SL 327 inhibits the reaction [the compound inhibits the reaction [KL mutant form results in decreased phosphorylation of MAPK3 protein]] (PMID 25550330)
- the compound inhibits the reaction [Cadmium Chloride results in increased expression of LDH protein] (PMID 35844137)
- the compound inhibits the reaction [bisphenol A results in increased expression of LHCGR protein] (PMID 38440074)
- the compound inhibits the reaction [bisphenol A results in decreased expression of LIG1 mRNA] (PMID 36633214)
- the compound inhibits the reaction [bisphenol A results in decreased expression of LIG3 mRNA] (PMID 36633214)
- the compound promotes the reaction [bisphenol A results in increased expression of LIG4 mRNA] (PMID 36633214)

Compound: Melatonin (MeSH D008550)
